MNXR135749: cardiolipin hydrolase (periplasm, n-C18:1)

Reaction: Phosphatidylglycerol dioctadec-11-enoyl (MNXM162552) + 1,2-dioctadec-11-enoyl-sn-glycerol 3-phosphate (MNXM90511) = cardiolipin tetraoctadec-11-enoyl (MNXM164665) + H2O (WATER)
Not balanced or not checked.

The same reaction in each source database:
- ModelSEED rxn08225 (cardiolipin hydrolase (periplasm, n-C18:1); CLPNH181pp; cardiolipin hydrolase (n-C18:1)): H2O + cardiolipin tetraoctadec-11-enoyl = 1,2-dioctadec-11-enoyl-sn-glycerol 3-phosphate + Phosphatidylglycerol dioctadec-11-enoyl
